Pathway figure: Canonical and non-canonical Wnt signaling manipulation by pathogens occupying an extracellular niche
Paper: Bacterial Manipulation of Wnt Signaling: A Host-Pathogen Tug-of-Wnt. Madison R. Rogan, et al. Front Immunol. 2019;10:2390. PMC6811524, F6
Candidate Homo sapiens genes, from OCR of the figure and alias matching: APC, GSN, CTNNB1, NFIB

Caption: Canonical and non-canonical Wnt signaling manipulation by pathogens occupying an extracellular niche. (A) C. difficile secretes toxins TcdA and TcdB which are phagocytosed by host cells in the intestinal and colonic epithelia. TcdA glucosyltransferase activity inhibits small GTPases like RacA which may inhibit pathway activity through inhibiting nuclear translocation of β-catenin. TcdB interacts with Wnt pathway components LRP6, Wnt5a, and GSK3β, and Fzd1, 2, and 7. Direct binding of Fzds prevents binding of endogenous Wnt ligands and silences pathway activity. This promotes epithelium permeability and a pro-inflammatory state. (B) During H. pylori infection of gastric mucosa, CagA activates canonical Wnt signaling through the breakdown of adherens junctions, and non-canonical Wnt signaling through stimulation of CaN and NFAT nuclear translocation by an unknown mechanism. Canonical pathway signaling is also activated through unknown T4SS effectors that induce phosphorylation of LRP and DVL and inhibit GSK3β, promoting cytosolic accumulation of β-catenin and subsequent nuclear translocation to activate genes that drive cell proliferation. Furthermore, unknown mechanisms induce methylation of Wnt pathway inhibitory genes SFRP1 and DKK1 to hypothetically facilitate Wnt signaling activity during infection. (C) P. aeruginosa is decorated with lectin LecB which induces β-catenin degradation through an unknown extracellular mechanism, resulting in decreased cell proliferation. Coincidentally, NF-κB signaling is activated and inflammatory target genes IL6, IL1B, and TNFA are expressed. LecB as well as the quorum-sensing molecule PAI both induce disruption of adherens junction in infected epithelia, contributing to prolonged tissue damage in the host.
